Protein: Fyn (FYN proto-oncogene, Src family tyrosine kinase)
Species: Rattus norvegicus
Database: PhosphoSitePlus regulatory sites
Protein type: EC 2.7.10.2; KINASE; Kinase, protein; Oncoprotein; Protein kinase, TK; Protein kinase, tyrosine (non-receptor)
UniProt: Q62844

Modified sites with a known effect (2):
- Y420 phosphorylation: RLIEDNEyTARQGAK | domain PK_Tyr_Ser-Thr | function: enzymatic activity, induced | PMID 19625508
- Y531 phosphorylation: FTATEPQyQPGENL_ | function: enzymatic activity, inhibited | PMID 19625508
